Riboflavin biosynthesis in Chlamydia trachomatis serovar A (strain ATCC VR-571B / DSM 19440 / HAR-13)

Class: Cofactor biosynthesis

Sub-pathway: riboflavin from 2-hydroxy-3-oxobutyl phosphate and 5-amino-6-(D-ribitylamino)uracil
Step 1 of 2: 6,7-dimethyl-8-ribityllumazine synthase, gene ribH (CTA_0794), UniProt Q3KKW2, EC 2.5.1.78
  (2S)-2-hydroxy-3-oxobutyl phosphate + 5-amino-6-(D-ribitylamino)uracil = 6,7-dimethyl-8-(1-D-ribityl)lumazine + phosphate + 2 H2O + H(+) [RHEA:26152]
  Evidence for the pathway: by sequence model
